Reaction: CO2 + 4,6-dioxoheptanoic acid = 3,5-dioxooctanedioic acid
Mass and charge balanced.

The same reaction in each source database:
- BiGG: CO2 CO2 + Succinylacetone = H+ + Succinyl-Acetoacetate
- VMH: h + Succinyl-Acetoacetate => Carbon dioxide + Succinylacetone

Names: Alternative Route for Formation of Succinylacetone, from Succinyl-Acetoacetate

Source identifiers: BiGG SUCACETOc, VMH SUCACETOc
MetaNetX MNXR162793
